OR1J4 (Homo sapiens): relations recorded in Comparative Toxicogenomics Database
Gene-to-gene relations here were derived automatically, often by joining two papers through a shared chemical. They need not mean that one gene acts on the other.

OR1J4 is affected by CGP 52608 [PMID 28238834]; benzo[a]pyrene [PMID 22316170, 27901495]; crocidolite asbestos [PMID 17331233]; paracetamol [PMID 26690555].
OR1J4 is in a complex with RORA.